Protein gutQ (gutQ, b2708, UniProt P17115)

Organism: Escherichia coli K-12 MG1655
EC: 5.3.1.13
General function: Involved in catalytic activity
Specific function: Specific function unknown

Reactions:
D-Arabinose 5-phosphate => D-Ribulose 5-phosphate (PMID 22102590)

Pathways:
Lipopolysaccharide biosynthesis (PW000831); lipopolysaccharide biosynthesis II (PW001905); lipopolysaccharide biosynthesis III (PW002059); Lipopolysaccharide biosynthesis (ec00540)

Metabolites:
D-Arabinose 5-phosphate; D-Ribulose 5-phosphate

Gene Ontology:
Function: binding; carbohydrate binding; catalytic activity; isomerase activity; sugar binding
Process: carbohydrate metabolic process; metabolic process; primary metabolic process

References:
PMID 9278503, PMID 16738553, PMID 2134185